EC 3.2.1.156: oligosaccharide reducing-end xylanase (BRENDA) (part 2 of 2)
Reaction: Hydrolysis of (1->4)-beta-D-xylose residues from the reducing end of oligosaccharides

Malgas, S.; Pletschke, B.I. The effect of an oligosaccharide reducing-end xylanase, BhRex8A, on the synergistic degradation of xylan backbones by an optimised xylanolytic enzyme cocktail (2019), Enzyme Microb. Technol., 122, 74-81 .
Organisms: Bifidobacterium adolescentis, Bifidobacterium adolescentis ATCC 15703, Bifidobacterium adolescentis DSM 20083, Bifidobacterium adolescentis E194a, Bifidobacterium adolescentis NCTC 11814, Halalkalibacterium halodurans, Halalkalibacterium halodurans DSM 181973
Protein: xylA (A1A048) [Bifidobacterium adolescentis, Bifidobacterium adolescentis ATCC 15703, Bifidobacterium adolescentis DSM 20083, Bifidobacterium adolescentis E194a, Bifidobacterium adolescentis NCTC 11814]; BH2105 (Q9KB30) [Halalkalibacterium halodurans, Halalkalibacterium halodurans DSM 181973]
Natural substrates and products: xylooligomers are the preferred substrates of the processive Rex8As. Rex8As hydrolyse xylooligomers to xylose and xylobiose [Bifidobacterium adolescentis, Halalkalibacterium halodurans, Bifidobacterium adolescentis ATCC 15703, Halalkalibacterium halodurans DSM 181973, Bifidobacterium adolescentis NCTC 11814, Bifidobacterium adolescentis E194a, Bifidobacterium adolescentis DSM 20083]
Substrates and products: arabinofuranosyl-xylotriose + H2O -> D-xylose + xylobiose + ? (good substrate) [Bifidobacterium adolescentis, Halalkalibacterium halodurans, Bifidobacterium adolescentis ATCC 15703, Halalkalibacterium halodurans DSM 181973, Bifidobacterium adolescentis NCTC 11814, Bifidobacterium adolescentis E194a, Bifidobacterium adolescentis DSM 20083]; the enzyme acts synergistically in combination with GH10 or GH11 xylanase. 4-Nitrophenyl-beta-D-xylopyranoside and 4-nitrophenyl-alpha-D-arabinofuranoside are a poor substrates. Low activity with an aldouronic acids mixture [Halalkalibacterium halodurans, Halalkalibacterium halodurans DSM 181973]; the enzyme acts synergistically in combination with GH10 or GH11 xylanase. Low activity with an aldouronic acids mixture. No activity with 4-nitrophenyl-beta-D-xylopyranoside and 4-nitrophenyl-alpha-D-arabinofuranoside [Bifidobacterium adolescentis, Bifidobacterium adolescentis ATCC 15703, Bifidobacterium adolescentis NCTC 11814, Bifidobacterium adolescentis E194a, Bifidobacterium adolescentis DSM 20083]; xylan + H2O -> ? (beechwood xylan or wheat flour arabinoxylan, low activity) [Bifidobacterium adolescentis, Bifidobacterium adolescentis ATCC 15703, Bifidobacterium adolescentis NCTC 11814, Bifidobacterium adolescentis E194a, Bifidobacterium adolescentis DSM 20083]; xylan + H2O -> ? (beechwood xylan or wheat flour arabinoxylan, low to moderate activity) [Halalkalibacterium halodurans, Halalkalibacterium halodurans DSM 181973]; xylotriose + H2O -> D-xylose + xylobiose (preferred substrate) [Bifidobacterium adolescentis, Halalkalibacterium halodurans, Bifidobacterium adolescentis ATCC 15703, Halalkalibacterium halodurans DSM 181973, Bifidobacterium adolescentis NCTC 11814, Bifidobacterium adolescentis E194a, Bifidobacterium adolescentis DSM 20083]
Function: physiological function (Rex8As are key enzymes in the efficient saccharification of heteroxylan into xylose, a major component of lignocellulosic substrates) [Bifidobacterium adolescentis, Halalkalibacterium halodurans]
Source tissue: commercial preparation [Bifidobacterium adolescentis, Halalkalibacterium halodurans]
Subunits: x * 41900, SDS-PAGE [Bifidobacterium adolescentis]; x * 44200, SDS-PAGE [Halalkalibacterium halodurans]
pH optimum: 6 [Bifidobacterium adolescentis]; 7 [Halalkalibacterium halodurans]
Temperature optimum: 40 °C [Bifidobacterium adolescentis, Halalkalibacterium halodurans]
Names used: BaRex8A [Bifidobacterium adolescentis]; BhRex8A [Halalkalibacterium halodurans]; oligosaccharide reducing-end xylanase [Bifidobacterium adolescentis, Halalkalibacterium halodurans]; XYLA [Bifidobacterium adolescentis]